Ctnna2: innate immunity interactions
Curated in InnateDB. Organism: Mus musculus.

Ctnna2 physically interacts with Stat3 (physical interaction; Ctnna2 dna). chromatin immunoprecipitation assays, fibroblast, embryonic fibroblast cell line, PMID 18065416